Dihydrozeatin-O-glucoside (cpd15152) in ModelSEED biochemistry

formula C16H25N5O6, charge 0, mass 383.0; SMILES C[C@@H](CCNc1ncnc2[nH]cnc12)CO[C@H]1O[C@H](CO)[C@@H](O)[C@H](O)[C@H]1O; InChIKey QRZHDHJUYBONQQ-JSYMRTRDSA-N

KEGG C16448; MetaCyc CPD-4617

Formed in:
- UDP-glucose + Dihydrozeatin <=> UDP + H+ + Dihydrozeatin-O-glucoside (rxn07865, EC 2.4.1.-)
- Dihydrozeatin + UDP-GLUCOSE <=> UDP + H+ + Dihydrozeatin-O-glucoside (rxn23985, EC 2.4.1.-)